One subsystem of iMM1415, a genome-scale metabolic model of Mus musculus: 3 reactions and 2 genes.

- Adenine + 5-Phospho-alpha-D-ribose 1-diphosphate -> AMP C10H12N5O7P + Diphosphate in the cytosol. Adenine phosphoribosyltransferase (EC 2.4.2.8, 2.4.2.7), encoded by Aprt. Rhea 16610, 16612; KEGG R00190; MetaNetX MNXR95482.
- Guanine + 5-Phospho-alpha-D-ribose 1-diphosphate -> GMP C10H12N5O8P + Diphosphate in the cytosol. Guanine phosphoribosyltransferase (EC 2.4.2.8, 2.4.2.7, 2.4.2.22), encoded by Hprt1. Rhea 25427, 25426; KEGG R01229; MetaNetX MNXR100409.
- Hypoxanthine + 5-Phospho-alpha-D-ribose 1-diphosphate -> IMP C10H11N4O8P + Diphosphate in the cytosol. Hypoxanthine phosphoribosyltransferase (Hypoxanthine) (EC 2.4.2.8), encoded by Hprt1. Rhea 17976, 17974; KEGG R01132; MetaNetX MNXR100752.

Subsystem: Salvage Pathway